Text mining of the figure suggests these Homo sapiens genes: DYNLT1, P2RY1, NMUR1, SIX4, SALL3, CCR1, HCRTR2, P2RY11, PHC2, SOX2, SRC, GALR2, ERG, S1PR3, KIRREL1, WNT2B, NPY4R2, NPY4R, RBMS1, HILPDA, NPY5R, ADGRE2, ADGRE5, GPR68, PIK3R5
Text mining of the figure suggests these Mus musculus genes: P2ry1, Nmur1, Six4, Sall3, Ccr1, Hcrtr2, Phc2, Sox2, Src, Galr2, Erg, S1pr3, Kirrel1, Wnt2b, Npy4r, Rbms1, Hilpda, ras, Npy5r, Adgre5, Gpr68, Pik3r5

Caption: Hypocretin receptor type 2 (HCRTR2) was a differentially expressed gene in the posttraumatic stress disorder with normal vs high body mass index (PNH) comparison among male subjects and was determined to form a network with other genes differentially expressed in the dataset involved in inflammation as well as with members of the NPY signaling pathway: receptor Y4 (NPY4R/NPY4R2) and receptor Y5 (NPY5R). Ingenuity Pathway Analysis software was used to generate a spatial representation of this inferred network, formed surrounding “seed” molecules in the dataset that are highly interconnected based on known biological relationships and including other molecules known to interact. Shapes represent the type of molecule. Colors inside the shapes signify regulation of gene expression (red = upregulation; green = downregulation). Solid line signifies a direct relationship; dotted line signifies an indirect relationship. dACC, dorsal anterior cingulate; dlPFC, dorsolateral PFC; OFC, orbitofrontal cortex; sgPFC, subgenual PFC.
Paper: Cortical Transcriptomic Alterations in Association With Appetitive Neuropeptides and Body Mass Index in Posttraumatic Stress Disorder. Lauren A Stone, et al. Int J Neuropsychopharmacol. 2021 Feb;24(2):118-129. PMC8611677, F5
Pathway figure: Cortical Transcriptomic Alterations in Association With Appetitive Neuropeptides and Body Mass Index in Posttraumatic Stress Disorder
